Transferred to 1.9.98.1
EC 1.9.99.1
Class: Oxidoreductases > Acting on a heme group of donors > With unknown physiological acceptors

Comment:
* Transferred entry: iron-cytochrome-c reductase. Now EC 1.9.98.1, iron-cytochrome-c reductase

History:
* EC 1.9.99.1 created 1972, deleted 2014
